Organism: Homo sapiens
Source: PhosphoSitePlus regulatory sites

Modified sites with a known effect (9):
- K90 sumoylation: CNYEGPAkIEVDLVT | domain RHD_DNA_bind | function: protein processing; phosphorylation | process: signaling pathway regulation | note: activation of alternative NF-kB pathway | PMID 18617892
- S222 phosphorylation: QPIHDSKsPGASNLK | function: molecular association, regulation | process: transcription, altered | protein binding: REL (induced); Bcl-3 (disrupted); NFkB-p100 (disrupted) | PMID 20513428
- K298 sumoylation: TPPYHKMkIERPVTV | domain RHD_dimer | function: protein processing; phosphorylation | process: signaling pathway regulation | note: activation of alternative NF-kB pathway | PMID 18617892
- K689 sumoylation: TLTRLLLkAGADIHA | domain Ank_2 | function: protein processing; phosphorylation | process: signaling pathway regulation | note: activation of alternative NF-kB pathway | PMID 18617892
- S707 phosphorylation: EPLCPLPsPPTSDSD | function: protein degradation; molecular association, regulation; ubiquitination | process: carcinogenesis, induced; cell growth, induced; apoptosis, inhibited; transcription, induced | protein binding: FBXW7 (induced) | PMID 22388891; 22864569
- S711 phosphorylation: PLPSPPTsDSDSDSE | function: protein degradation; ubiquitination | process: carcinogenesis, induced; cell growth, induced; apoptosis, inhibited; transcription, induced | protein binding: FBXW7 (induced) | PMID 22388891; 22864569
- K863 sumoylation: LPSTAEVkEDSAYGS | function: protein processing; phosphorylation | process: signaling pathway regulation | note: activation of alternative NF-kB pathway | PMID 18617892
- S866 phosphorylation: TAEVKEDsAYGSQSV | function: molecular association, regulation; protein processing | protein binding: IKKA (induced); BTRC (induced) | PMID 11239468; 15310758; 22388891
- S870 phosphorylation: KEDSAYGsQSVEQEA | function: molecular association, regulation; protein processing | protein binding: IKKA (induced); BTRC (induced) | PMID 11239468; 15310758; 22388891

Protein: NFKB2 (nuclear factor kappa B subunit 2)
Protein type: DNA-binding; Oncoprotein; Transcription factor
UniProt: Q00653
